Brief diagram of the mechanisms of molecular hydrogen
Molecular Hydrogen Therapy: Mechanisms, Delivery Methods, Preventive, and Therapeutic Application. Jiayi Jin, et al. MedComm (2020). 2025 May;6(5). PMC12035766, F1

A brief diagram of the mechanisms of molecular hydrogen. The main mechanisms of action of hydrogen are anti‐inflammatory, antioxidant, regulation of apoptosis, regulation of energy metabolism, and immunomodulation. The anti‐inflammatory effect is mainly exerted by inhibiting the secretion of proinflammatory factors and the activation of proinflammatory signaling pathways. The antioxidant effect is mainly achieved by the selective neutralization of •OH and ONOO‐, and inhibition of ROS and MDA production. Regulation of apoptosis is mainly achieved by inhibiting apoptosis in normal cells and promoting apoptosis in cancer cells. Regulation of energy metabolism is mainly achieved by promoting ATP production and inhibiting oxidative stress in the endoplasmic reticulum. The immunomodulatory effects are mainly exerted by maintaining the Th17/Treg balance and promoting the production of CD4+ T and CD8+ T cells

Candidate Homo sapiens genes, from OCR of the figure and alias matching: TLR4, TRAF6, CAT, BAX, FOXP3, CD4, XBP1, ATF4
